A compound

Properties:
  Formula: C16H24N2O14P2
  Exact mass: 530.0703
  Mol weight: 530.3143

This compound is dTDP-4-oxo-2,6-dideoxy-L-allose.
KEGG compound C06622

Cross-references:
  PubChem: 8848
  ChEBI: 28176
  NIKKAJI: J2.762.504E
